UMP biosynthesis via salvage pathway in Bacillus cereus (strain 03BB102)

Class: Pyrimidine metabolism

Sub-pathway: UMP from uracil
Step 1 of 1: Uracil phosphoribosyltransferase, gene upp (BCA_5460), UniProt C1F0N8, EC 2.4.2.9
  UMP + diphosphate = 5-phospho-alpha-D-ribose 1-diphosphate + uracil [RHEA:13017]
  Cofactors: Mg(2+)
  Regulation: Allosterically activated by GTP.
  Evidence for the pathway: by sequence model

Sub-pathway: UMP from uridine
Step 1 of 1: Uridine kinase, gene udk (BCA_4492), UniProt C1ESS5, EC 2.7.1.48
  uridine + ATP = UMP + ADP + H(+) [RHEA:16825]
  cytidine + ATP = CMP + ADP + H(+) [RHEA:24674]
  Location: Cytoplasm
  Evidence for the pathway: by sequence model
